paromomycin biosynthesis (MetaCyc pathway; reactions matched in BKMS-react)

-  (EC 2.4.2): 5-Phospho-alpha-D-ribose 1-diphosphate + Paromamine <=> Diphosphate + 5''-Phosphoribosylparomamine
   note: natural substrates
   ids: MetaCyc RXN-13207
-  (EC 2.4.1): UDP-N-acetyl-alpha-D-glucosamine + 5-Ribosylparomamine <=> UDP + 2'''-N-Acetyl-6'''-deamino-6'''-hydroxyparomomycin II
   note: natural substrates
   ids: MetaCyc RXN-13209
-  (EC 1.1.3): 6'''-Deamino-6'''-hydroxyparomomycin II + Oxygen <=> 6'''-Deamino-6'''-oxoparomomycin II + Hydrogen peroxide
   note: natural substrates
   ids: MetaCyc RXN-13211
-  (EC 2.6.1): Paromomycin II + 2-Oxoglutarate <=> 6'''-Deamino-6'''-oxoparomomycin II + L-Glutamate
   note: natural substrates
   ids: MetaCyc RXN-13212
-  (EC 3.1.3): 5''-Phosphoribosylparomamine + H2O <=> 5-Ribosylparomamine + Orthophosphate
   note: natural substrates
   ids: MetaCyc RXN-13208
-  (EC 3.5.1): 2'''-N-Acetyl-6'''-deamino-6'''-hydroxyparomomycin II + H2O <=> 6'''-Deamino-6'''-hydroxyparomomycin II + Acetate
   note: natural substrates
   ids: MetaCyc RXN-13210
Gene names in square brackets are Swiss-Prot proteins with that EC number.